MNXR190419: reaction in the MetaNetX namespace

Reaction: UDP (MNXM1102128) + a globoside GalGb4Cer (d18:1(4E)) (MNXM1104504) = a globoside Gb4Cer (d18:1(4E)) (MNXM1104521) + UDP-alpha-D-galactose (MNXM1104754)
Not balanced or not checked.
EC numbers: 2.4.1

The same reaction in each source database:
- MetaCyc RXN-18298: UDP-alpha-D-galactose + a globotetraosylceramide => SSEA-3 + H+ + UDP
- Rhea 41996: a globoside Gb4Cer (d18:1(4E)) + UDP-alpha-D-galactose = a globoside GalGb4Cer (d18:1(4E)) + UDP + H(+)
- ModelSEED rxn47794: Globoside + UDP-D-galactopyranose = UDP + SSEA3
